# Eugenin
KEGG compound C20210
Also called: 2-Methyl-5-hydroxy-7-methoxychromone

Properties:
- Formula: C11H10O4
- Exact mass: 206.0579
- Mol weight: 206.19

Classification:
- Lipids > PK  Polyketides > PK13 Aromatic polyketides > PK1311 Benzopyranoids
- Phytochemical compounds > Polyketides > Pyrones > Chromones

Cross-references:
- CAS: 480-34-2
- PubChem: 163311953
- ChEBI: 67374
- KNApSAcK: C00030226
